Recycling of folate (Thymidylate synthase cycle)

Organism: Cryptosporidium hominis TU502
Source: Library of Apicomplexan Metabolic Pathways (LAMP)

Folic acid, also known as Vitamin B9 is important to several biological functions. The folate derivative, 5,10-methylene-tetrahydrofolate is essential for the synthesis of dTMP from dUMP and it is therefore crucial for DNA replication and cell division. Tetrahydrofolate is an essential substrate in the biosynthesis of amino acid, glycine. The de novo folate biosynthesis pathway is present in both Plasmodium falciparum and Toxoplasma gondii and the drugs targeting folate biosynthesis pathway has long been prescribed as anti-malarial agents. The enzymes for the biosynthesis of folate are absent in the genomes of Cryptosporidia. Thymidylate cycle, a part of folate pathway is present in Cryptosporidia. This plays important role in the generation of amino acid glycine and dTMP. Dihydrofolate reductase enzyme replenishes tetrahydrofolate from dihydrofolate for the above mentioned biosynthetic processes. The dihydrofolate reductase and thymidylate synthase activities are catalysed by a bifunctional enzyme in both P. falciparum and T. gondii. The orthologs of these bifunctional enzymes are also present in Cryptosporidium species. This suggests that in contrast to the ability of P. falciparum and T. gondii to de novo synthesise and salvage folate, Cryptosporidia only have the ability to salvage folate from host.

Sources and fates of metabolites:
- substrate Dihydrofolate, from Host
- substrate Serine, from Host
- product Glycine, used in Glycine and serine metabolism

Enzymes:
- Bifunctional dihydrofolate reductase/thymidylate synthase; EC Number: 1.5.1.3; 2.1.1.45; Gene id: Chro.40506
- Serine hydroxymethyltransferase; EC Number: 2.1.2.1; Gene id: Chro.80302
- Serine hydroxymethyltransferase; EC Number: 2.1.2.1; Gene id: Chro.80306
- Pterin (BT1 family) transporter; EC Number: none; Gene id: Chro.60238
